A lipid-related gene of Drosophila melanogaster (LIPID MAPS Proteome Database).

Similarity: Contains ENTH (epsin N-terminal homology) domain.
GO function: actin binding (ISS); phospholipid binding (IEA)
Domains: AP180 N-terminal homology (ANTH) domain; ENTH_VHS; Epsin-like_N; ILWEQ_dom

Together, these records describe Hip1, Huntingtin interacting protein 1 (Drosophila melanogaster).